Early postnatal alterations in follicular stress response and survival in a mouse model of Classic Galactosemia
Early postnatal alterations in follicular stress response and survival in a mouse model of Classic Galactosemia. Synneva Hagen-Lillevik, et al. J Ovarian Res. 2022;15:122. PMC9682695, F1

Leloir pathway of galactose metabolism. GALT deficiency leads to increased galactose-1 phosphate and decreased UDP-galactose. The Integrated Stress Response (ISR) is involved in the pathogenesis of primary ovarian insufficiency. Manipulating the phosphorylated state of eIF2ɑ with Salubrinal increases primordial follicle numbers and improves fertility and fecundity in a GalTKO mouse model of Classic Galactosemia

Candidate Homo sapiens genes, from OCR of the figure and alias matching: GALK1, ATF4, GALT
